Pathway: malonyl-CoA biosynthesis
Organism: Polynucleobacter necessarius subsp. necessarius (strain STIR1)

Class: Lipid metabolism

Sub-pathway: malonyl-CoA from acetyl-CoA
Step 1 of 1: Acetyl-coenzyme A carboxylase carboxyl transferase subunit alpha, gene accA (Pnec_0978), UniProt B1XUY6, EC 2.1.3.15
  N(6)-carboxybiotinyl-L-lysyl-[protein] + acetyl-CoA = N(6)-biotinyl-L-lysyl-[protein] + malonyl-CoA [RHEA:54728]
  Location: Cytoplasm
  Evidence for the pathway: by sequence model
